Curated chemical-gene interactions, Comparative Toxicogenomics Database
Organism: Homo sapiens

The compound affects the expression of protein:
- PRL (PMID 2676994)

Compound: Molindone (MeSH D008972)
